Automatic matches of the figure's words to Homo sapiens gene names (unchecked): MN1, SI, CS, TH

Caption: MXene-based platform for miRNA therapy. (a) Periodic-table map of the general formula with three key features: very large surface area, high electrical conductivity, and two-dimensional structure. (b) Treatment pathway: injection of MXene loaded with anti-miRNA, selective build-up in the tumour, cell uptake, regulation of target miRNAs, and final death of cancer cells
Paper: Theranostic potential of MXene-based platforms for dual MiRNA targeting in metastatic bladder cancer. Negar Nayerain Jazi, et al. Cancer Cell Int. 2026;26(NA). PMC12801870, F3
Pathway figure: MXene-based platform for miRNA therapy
